MPP1 (membrane protein, palmitoylated 1, 55kDa)
Signalling relations curated in SPIKE. Organism: Homo sapiens.

Interacts with: GYPC [PMID 9305870]; STUB1 (IP) [PMID 16169070]; AMOTL2 (IP) [PMID 16189514]; SGSM2 (IP) [PMID 16169070]; ATP5F1C (IP) [PMID 16169070]